Pathway: glycolysis
Organism: Coxiella burnetii (strain CbuK_Q154) (Coxiella burnetii (strain Q154))

Class: Carbohydrate degradation

Sub-pathway: D-glyceraldehyde 3-phosphate and glycerone phosphate from D-glucose
Step 2 of 4: Glucose-6-phosphate isomerase, gene pgi (CbuK_0716), UniProt B6J6S3, EC 5.3.1.9
  alpha-D-glucose 6-phosphate = beta-D-fructose 6-phosphate [RHEA:11816]
  Location: Cytoplasm
  Evidence for the pathway: by sequence model

Sub-pathway: pyruvate from D-glyceraldehyde 3-phosphate
Step 4 of 5: Enolase, gene eno (CbuK_0336), UniProt B6J4X4, EC 4.2.1.11
  (2R)-2-phosphoglycerate = phosphoenolpyruvate + H2O [RHEA:10164]
  Cofactors: Mg(2+)
  Location: Cytoplasm. Secreted. Cell surface
  Function: Catalyzes the reversible conversion of 2-phosphoglycerate (2-PG) into phosphoenolpyruvate (PEP). It is essential for the degradation of carbohydrates via glycolysis.
  Evidence for the pathway: by sequence model
